Regulated entity: WEE1
Type: protein
Organism: Homo sapiens
Identifier: P30291
Protein name: Wee1-like protein kinase

Curated causal relations that act on it:
CDC14A (Dual specificity protein phosphatase CDC14A) stabilizes WEE1 by dephosphorylation at Ser123 (EEGFGSSsPVKSPAA), Ser139 (YFLGSSFsPVRCGGP).
  Evidence (PMID 23051732; Homo sapiens): However, when both Ser-123 and Ser-139 were modified (2A), although Wee1 was still phosphorylated by Cdk1, treatment with active Cdc14A did not decrease the phosphorylation signal to any significant extent ( xref , lane 5), indicating that Cdc14A dephosphorylates Wee1 at Ser-123 and Ser-139 residues. Our results indicate that Wee1 is a substrate of Cdc14 phosphatases in human cells and that by reversing specific Cdk1 phosphorylation, the Cdc14A isoform induces Wee1 stability, which in turn directly inhibits Cdk1 activity.
  Evidence (PMID 23051732; Homo sapiens, HEK-293 cell): In particular, we found that Cdc14A inhibits Wee1 degradation through the dephosphorylation of Ser-123 and Ser-139 residues.
  Evidence (PMID 23051732; Homo sapiens): However, when both Ser 123 and Ser 139 were modified (2A), although Wee1 was still phosphorylated by Cdk1, treatment with active Cdc14A did not decrease the phosphorylation signal to any significant extent (XREF_FIG, lane 5), indicating that Cdc14A dephosphorylates Wee1 at Ser 123 and Ser 139 residues. Our results indicate that Wee1 is a substrate of Cdc14 phosphatases in human cells and that by reversing specific Cdk1 phosphorylation, the Cdc14A isoform induces Wee1 stability, which in turn directly inhibits Cdk1 activity.

CTDP1 (RNA polymerase II subunit A C-terminal domain phosphatase) up-regulates the activity of WEE1 by dephosphorylation.
  Evidence (PMID 27670139; Homo sapiens): At mitosis exit, Fcp1 promoted inhibitory Cdk1 phosphorylation by dephosphorylating Wee1, and ubiquitin dependent cyclin B degradation by dephosphorylating Cdc20 and USP44. This lead us to hypothesize that, during prolonged mitosis in AMCDs treated cancer cells, progressive Fcp1 induced Wee1 reactivation might lead to progressive loss of Cdk1 activity that weakens the SAC to a point in which the mitotic state could not be sustained .

PPP2R2A (Serine/threonine-protein phosphatase 2A 55 kDa regulatory subunit B alpha isoform) stabilizes WEE1 by dephosphorylation.
  Evidence (PMID 33108758; Homo sapiens, A-549 cell): Knockout of FAM122A results in activation of PP2A-B55α, a phosphatase that dephosphorylates the WEE1 protein and rescues WEE1 from ubiquitin-mediated degradation. in tumor cells with oncogene-driven replication stress, CHK1 can directly phosphorylate FAM122A, leading to activation of the PP2A-B55α phosphatase and increased WEE1 expression.

CHEK1 (Serine/threonine-protein kinase Chk1) up-regulates WEE1 by phosphorylation.
  Evidence (PMID 20068082; Homo sapiens): Chk1 also phosphorylates and stabilizes wee1.

CHEK1 (Serine/threonine-protein kinase Chk1) up-regulates the activity of WEE1 by phosphorylation at Ser642 (KKMNRSVsLTIY).
  Evidence (PMID 28396830; Homo sapiens): CHK1 phosphorylates Wee1 on Ser642, preventing it from being targeted for extranuclear translocation and activating its CDK1‐directed kinase activity xref , xref .

CDK2 (Cyclin-dependent kinase 2) destabilizes WEE1 at Ser123 (EEGFGSSsPVKSPAA).
  Evidence (PMID 16085715; Homo sapiens, HeLa cell): PS123 primes CK2 to phosphorylate S121, resulting in creation of a β-TrCP phosphodegron (EEGFGpS121) that is responsible for the instability of Wee1A during interphase.

BTRC (F-box/WD repeat-containing protein 1A) down-regulates WEE1 by binding; acting in SCF-betaTRCP.
  Evidence (PMID 15340381; Homo sapiens): Scfb-trcp continues to have a role in this phase, however, through its induced degradation of the cdk1 inhibitor, wee1.

SCF-betaTRCP (complex: SKP1, CUL1, BTRC) down-regulates WEE1 by binding.
  Evidence (PMID 15340381; Homo sapiens): Scfb-trcp continues to have a role in this phase, however, through its induced degradation of the cdk1 inhibitor, wee1.

1-[6-(2-hydroxypropan-2-yl)-2-pyridinyl]-6-[4-(4-methyl-1-piperazinyl)anilino]-2-prop-2-enyl-3-pyrazolo[3,4-d]pyrimidinone (chemical) down-regulates WEE1 by chemical inhibition.
  Evidence (Other; Homo sapiens; Selleck)
  Evidence (PMID 20068082; Homo sapiens): Mk-1775 (merck). This wee1 inhibitor (ic50, 5.2nm) potentiates the activity of dna-damaging agents (e.g., gemcitabine, cisplatin, carboplatin) in vitro and in vivo, particularly in p53-negative cancers

CDK1 (Cyclin-dependent kinase 1) down-regulates WEE1 by phosphorylation at Ser123 (EEGFGSSsPVKSPAA).
  Evidence (PMID 15070733; Homo sapiens): We have found also that the major M-phase kinases polo-like kinase 1 (Plk1) and Cdc2 are responsible for the phosphorylation of S53 and S123, respectively, and that in each case phosphorylation generates an unconventional phospho-degron (signal for degradation) that can be recognized by beta-TrCP
  Evidence (PMID 16085715; Homo sapiens): We show that phosphorylation of S123 (pS123) by CDK promoted the binding of Wee1A to beta-TrCP through three independent mechanisms. The pS123 not only directly interacted with basic residues in the WD40 repeat domain of beta-TrCP but also primed phosphorylation by two independent protein kinases, Plk1 and CK2 (formerly casein kinase 2)

CDK2 (Cyclin-dependent kinase 2) down-regulates WEE1 by phosphorylation at Ser123 (EEGFGSSsPVKSPAA).
  Evidence (PMID 16085715; Homo sapiens): Phosphorylation of serines 53 and 123 (s53 and s123) of wee1a by polo-like kinase 1 (plk1) and cdk, respectively, are required for binding to beta-trcp. During the s and g2 phases, s123 (wee1) is phosphorylated by a cdk (possibly cdk2).

CSNK1D (Casein kinase I isoform delta) destabilizes WEE1 by phosphorylation at Ser212 (SVKLRGSsLFMDTEK).
  Evidence (PMID 24817118; in vitro): Casein kinase 1-mediated N-terminal Weee1 phosphorylation is required for interaction with the F-box protein β-TrCP.MS/MS spectra of human Wee1 identifying serine 212 as phosphorylated after incubation with recombinant CK1δ.

CSNK2A1 (Casein kinase II subunit alpha) destabilizes WEE1 by phosphorylation at Ser121 (WEEEGFGsSSPVKSP).
  Evidence (PMID 16085715; Homo sapiens, HeLa cell): In the present study, we show that phosphorylation of S123 (pS123) by CDK promoted the binding of Wee1A to beta-TrCP through three independent mechanisms. S123 phosphorylation creates a PBD-binding motif and accelerates S53 phosphorylation by Plk1.

CyclinB/CDK1 (complex: CDK1, CCNB1) destabilizes WEE1 by phosphorylation at Ser123 (EEGFGSSsPVKSPAA).
  Evidence (PMID 23051732): Cdk1 phosphorylates Wee1 on Ser-123, which primes additional phosphorylation by other kinases, leading to the formation of phosphodegrons responsible for SCF (Skp1/cullin/F-box) ubiquitin-mediated degradation of Wee1

GSK3B (Glycogen synthase kinase-3 beta) destabilizes WEE1 by phosphorylation at Ser211 (SSVKLRGsSLFMDTE).
  Evidence (PMID 24817118; in vitro): Serine 211 phosphorylation occurred under control conditions in the absence of CK1δ and in the presence of GSK3-β (Fig. 5, D and E).

NIM1K (Serine/threonine-protein kinase NIM1) down-regulates the activity of WEE1 by phosphorylation.
  Evidence (PMID 8515817; Homo sapiens): Furthermore, purified bacterially produced Nim1 kinase directly phosphorylates and inactivates Wee1 in vitro. Phosphorylation and inactivation of the mitotic inhibitor Wee1 by the nim1 and cdr1 kinase.

PAK1 (Serine/threonine-protein kinase PAK 1) down-regulates WEE1 by phosphorylation.
  Evidence (PMID 15037762; Homo sapiens): Kinases targeted sequentially to the neck, cla4/pak and cdc5/polo, are responsible for stepwise phosphorylation and down-regulation of swe1.

PLK1 (Serine/threonine-protein kinase PLK1) down-regulates WEE1 by phosphorylation at Ser123 (EEGFGSSsPVKSPAA), Ser53 (GHSTGEDsAFQEPDS).
  Evidence (PMID 16085715; Homo sapiens): Phosphorylation of serines 53 and 123 (s53 and s123) of wee1a by polo-like kinase 1 (plk1) and cdk, respectively, are required for binding to beta-trcp.
  Evidence (PMID 15350223; Homo sapiens): Phosphorylation of serines 53 and 123 (s53 and s123) of wee1a by polo-like kinase 1 (plk1) and cdk, respectively, are required for binding to beta-trcp.
  Evidence (PMID 15070733; Homo sapiens, HeLa cell): Phosphorylation of serines 53 and 123 (s53 and s123) of wee1a by polo-like kinase 1 (plk1) and cdk, respectively, are required for binding to beta-trcp.

PLK1 (Serine/threonine-protein kinase PLK1) destabilizes WEE1 by phosphorylation at Ser53 (GHSTGEDsAFQEPDS).
  Evidence (PMID 16085715; Homo sapiens, HeLa cell): In the present study, we show that phosphorylation of S123 (pS123) by CDK promoted the binding of Wee1A to beta-TrCP through three independent mechanisms. S123 phosphorylation creates a PBD-binding motif and accelerates S53 phosphorylation by Plk1.

AR (Androgen receptor) represses the expression of WEE1 by transcriptional regulation (indirect).
  Evidence (PMID 16281084; Homo sapiens): After AR antagonist flutamide treatment, three hundred and twenty-six genes (3.93%) expressed differentially, 97 down-regulated and 219 up-regulated. Among them, eight up-regulated genes might be cell cycle-related, namely CDC10, NRAS, BTG1, Wee1, CLK3, DKFZP564A122, CDKN1A and BTG2. The CDKN1A and BTG1 gene mRNA expression was confirmed to be higher in the experimental group by RT-PCR, while p53 mRNA expression had no significant changes.

SCF-betaTRCP (complex: SKP1, CUL1, BTRC) destabilizes WEE1 by ubiquitination.
  Evidence (PMID 24817118; in vitro): Casein kinase 1-mediated N-terminal Weee1 phosphorylation is required for interaction with the F-box protein β-TrCP.MS/MS spectra of human Wee1 identifying serine 212 as phosphorylated after incubation with recombinant CK1δ.

BRSK1 (Serine/threonine-protein kinase BRSK1) acts, with unknown effect, on WEE1 by phosphorylation at Ser642 (KKMNRSVsLTIY).
  Evidence (PMID 15150265; in vitro): HsSAD1 protein produced in Sf9 cells phosphorylated the GST-fused human wild-type Wee1A fragment but not its S642A mutant produced inEscherichia coli (Fig. 2). The kinase-dead hsSAD1 mutant (K59A) failed to phosphorylate the wild-type Wee1A fragment.